Sirolimus
Fundulus heteroclitus, Comparative Toxicogenomics Database, MeSH D020123

Effects on cell and tissue processes:
- Sirolimus inhibits the reaction [[sodium arsenite results in increased excretion] which results in increased transport of Texas red], in Kidney Tubules, Proximal (PMID 36201872)
